Complex: Ubiquitin E3 ligase (SIAH1, SIP, SKP1A, TBL1X)
Species: Homo sapiens
Database: CORUM
Description: Ubiquitin E3 ligases covalently attach ubiquitin to a lysine residue on a target protein. Polyubiquitination marks proteins for degradation by the proteasome. Conditional degradation of beta-catenin represents a central event in the Wnt signaling pathways controlling cell fate and proliferation. A network of protein interactions in which Siah, SIP (a novel Siah-interacting protein), Skp1, and Ebi collaborate in a pathway controlling beta-catenin levels, affecting activity of beta-catenin-dependent Tcf/LEF transcription factors.
Functions: ubiquitin-dependent protein catabolic process; protein ubiquitination; signaling; proteasome-mediated ubiquitin-dependent protein catabolic process
Purification: two hybrid; coimmunoprecipitation
Reference: PMID 11389839

Subunits (4):
- TBL1X (transducin beta like 1 X-linked): F-box-like/WD repeat-containing protein TBL1X
- SIAH1 (siah E3 ubiquitin protein ligase 1): E3 ubiquitin-protein ligase SIAH1
- CACYBP (calcyclin binding protein): Calcyclin-binding protein
- SKP1 (S-phase kinase associated protein 1): S-phase kinase-associated protein 1
